Nucleocytoplasmic oscillations of the yeast transcription factor Msn2: evidence for periodic PKA activation (CellML model, repository biosimulations/biosimulations-physiome)

Publication: PMID 17570669

This model has been built using the expressions found in the supplemental data of Garmendia-Torres's 2007 paper on oscillations of Msn2 due to PKA activation.The model is a 1.1 modification of the orignal 1.0 model; it uses imports that are reusable in defining equations in the model. This model reproduces the curves on Figure 3, page 1047, using the corresponding initial values and the parameters found in Table S2. The variable Str has been given a value of 1 in order to show oscillatory behavior but may be changed to 0 or 2.5 for low and high values. This file is known to run in OpenCell only.
At intermediate intensities, stress induces oscillations in the nucleocytoplasmic shuttling of the transcription factor Msn2 in budding yeast. Activation by stress results in a reversible translocation of Msn2 from the cytoplasm to the nucleus. This translocation is negatively controlled by the cAMP-PKA pathway through Msn2 phosphorylation. Here we show that the nuclear localization signal (NLS) of Msn2 is necessary and sufficient to promote the nucleocytoplasmic oscillations of the transcription factor. Because the NLS is controlled by protein kinase A (PKA) phosphorylation, we use a computational model to investigate the possibility that the cAMP-PKA pathway could function as an oscillator driving the periodic shuttling of Msn2. The model indicates that sustained oscillations of cAMP can indeed occur in a range bounded by two critical values of stress intensity, owing to the negative feedback exerted by PKA on cAMP accumulation. We verify the predictions of the model in mutants by showing that suppressing this negative-feedback loop prevents the oscillatory shuttling but still promotes the stress-induced nuclear localization of Msn2. The physiological significance of Msn2 oscillations is discussed in the light of the frequency encoding of cellular rhythms.
Nucleocytoplasmic oscillations of the yeast transcription factor Msn2: evidence for periodic PKA activation, Garmendia-Torres C, Goldbeter A, Jacquet M Current Biology, 17, 1044-1049PubMed ID: 17570669

Component interface
  values: GEFa_init = 0.36, GAPa_init = 0.5, RGTP_init = 0.1, CYCLa_init = 0.1, PDEa_init = 0.5, cAMP_init = 1, R2C2_init = 0.5, MC_init = 0.25, MN_init = 0.25, MNP_init = 0.25, MCP_init = 0.25, Str = 1, v_max1 = 1 micromolar per minute, v_max2 = 1 micromolar per minute, v_max4 = 1.3 micromolar per minute, v_max8 = 1.5 micromolar per minute, v_max10 = 0.6 micromolar per minute, v_max12 = 2 micromolar per minute, GEFt = 4 micromolar, GAPt = 1.5 micromolar, PKAt = 0.3 micromolar, RASt = 250 micromolar, PDEt = 0.5 micromolar, MSNt = 1 micromolar, k_c3 = 3.5 per minute, k_gef = 240 per minute, k_gap = 600 per minute, k_c7 = 3.333 per minute, k_c9 = 3.333 per minute, k_c11 = 3.333 per minute, k_a = 0.01 per micromolar minute, k_i = 1 per minute, k_s = 4 per minute, k_d = 100 per minute, k_t1 = 10 per minute, k_t2 = 0.001 per minute, k_t3 = 0.001 per minute, k_t4 = 10 per minute, K_1 = 0.05, K_2 = 0.05, K_3 = 0.01, K_4 = 0.01, K_5 = 0.001, K_6 = 0.001, K_7 = 0.01, K_8 = 0.01, K_9 = 0.05, K_10 = 0.05, K_11 = 0.05, K_12 = 0.05, K_md = 20 micromolar, a = 1 per micromolar squared minute, r = 1 per minute, one = 1, CYCLt = 0.7 micromolar, two = 2, one_mM = 1 micromolar, one_pm = 1 per minute, one_mMpm = 1 micromolar per minute
Component adenylate_cyclase
  values: CYCLa = CYCLa_init
  d(CYCLa)/dtime = k_a * RGTP * RASt * (one - CYCLa) - k_i * CYCLa
Component cyclic_AMP
  values: cAMP = cAMP_init
  d(cAMP)/dtime = k_s * CYCLa * CYCLt - k_d * PDEt * PDEa * cAMP / (K_md + cAMP) - two * V_PKAact * PKAt
Component holoenzyme_R_C
  values: R2C2 = R2C2_init
  d(R2C2)/dtime = (-a) * R2C2 * cAMP^two + r * C^two * R2cAMP2 * PKAt^two
Component VPKAact
  V_PKAact = a * R2C2 * cAMP^two - r * C^two * R2cAMP2 * PKAt^two